Chorismate biosynthesis in Neurospora crassa (strain ATCC 24698 / 74-OR23-1A / CBS 708.71 / DSM 1257 / FGSC 987)

Class: Metabolic intermediate biosynthesis

Sub-pathway: chorismate from D-erythrose 4-phosphate and phosphoenolpyruvate
Step 1 of 7: Phospho-2-dehydro-3-deoxyheptonate aldolase, gene aro-8, UniProt P80576, EC 2.5.1.54
  D-erythrose 4-phosphate + phosphoenolpyruvate + H2O = 7-phospho-2-dehydro-3-deoxy-D-arabino-heptonate + phosphate [RHEA:14717]
Step 2 of 7: Pentafunctional AROM polypeptide, gene aro-1, UniProt Q8X071, EC 4.2.3.4, 2.5.1.19, 2.7.1.71, 4.2.1.10, 1.1.1.25
  7-phospho-2-dehydro-3-deoxy-D-arabino-heptonate = 3-dehydroquinate + phosphate [RHEA:21968]
  3-dehydroquinate = 3-dehydroshikimate + H2O [RHEA:21096]
  shikimate + NADP(+) = 3-dehydroshikimate + NADPH + H(+) [RHEA:17737]
  shikimate + ATP = 3-phosphoshikimate + ADP + H(+) [RHEA:13121]
  3-phosphoshikimate + phosphoenolpyruvate = 5-O-(1-carboxyvinyl)-3-phosphoshikimate + phosphate [RHEA:21256]
  Cofactors: Zn(2+)
  Location: Cytoplasm
  Evidence for the pathway: by sequence model
Step 3 of 7: Pentafunctional AROM polypeptide, gene aro-1, UniProt Q8X071, EC 4.2.3.4, 2.5.1.19, 2.7.1.71, 4.2.1.10, 1.1.1.25
  7-phospho-2-dehydro-3-deoxy-D-arabino-heptonate = 3-dehydroquinate + phosphate [RHEA:21968]
  3-dehydroquinate = 3-dehydroshikimate + H2O [RHEA:21096]
  shikimate + NADP(+) = 3-dehydroshikimate + NADPH + H(+) [RHEA:17737]
  shikimate + ATP = 3-phosphoshikimate + ADP + H(+) [RHEA:13121]
  3-phosphoshikimate + phosphoenolpyruvate = 5-O-(1-carboxyvinyl)-3-phosphoshikimate + phosphate [RHEA:21256]
  Cofactors: Zn(2+)
  Location: Cytoplasm
  Evidence for the pathway: by sequence model
Step 4 of 7: Pentafunctional AROM polypeptide, gene aro-1, UniProt Q8X071, EC 4.2.3.4, 2.5.1.19, 2.7.1.71, 4.2.1.10, 1.1.1.25
  7-phospho-2-dehydro-3-deoxy-D-arabino-heptonate = 3-dehydroquinate + phosphate [RHEA:21968]
  3-dehydroquinate = 3-dehydroshikimate + H2O [RHEA:21096]
  shikimate + NADP(+) = 3-dehydroshikimate + NADPH + H(+) [RHEA:17737]
  shikimate + ATP = 3-phosphoshikimate + ADP + H(+) [RHEA:13121]
  3-phosphoshikimate + phosphoenolpyruvate = 5-O-(1-carboxyvinyl)-3-phosphoshikimate + phosphate [RHEA:21256]
  Cofactors: Zn(2+)
  Location: Cytoplasm
  Function: The AROM polypeptide catalyzes 5 consecutive enzymatic reactions in prechorismate polyaromatic amino acid biosynthesis.
  Evidence for the pathway: by sequence model
Step 5 of 7: Pentafunctional AROM polypeptide, gene aro-1, UniProt Q8X071, EC 4.2.3.4, 2.5.1.19, 2.7.1.71, 4.2.1.10, 1.1.1.25
  7-phospho-2-dehydro-3-deoxy-D-arabino-heptonate = 3-dehydroquinate + phosphate [RHEA:21968]
  3-dehydroquinate = 3-dehydroshikimate + H2O [RHEA:21096]
  shikimate + NADP(+) = 3-dehydroshikimate + NADPH + H(+) [RHEA:17737]
  shikimate + ATP = 3-phosphoshikimate + ADP + H(+) [RHEA:13121]
  3-phosphoshikimate + phosphoenolpyruvate = 5-O-(1-carboxyvinyl)-3-phosphoshikimate + phosphate [RHEA:21256]
  Cofactors: Zn(2+)
  Location: Cytoplasm
  Evidence for the pathway: by sequence model
Step 6 of 7: Pentafunctional AROM polypeptide, gene aro-1, UniProt Q8X071, EC 4.2.3.4, 2.5.1.19, 2.7.1.71, 4.2.1.10, 1.1.1.25
  7-phospho-2-dehydro-3-deoxy-D-arabino-heptonate = 3-dehydroquinate + phosphate [RHEA:21968]
  3-dehydroquinate = 3-dehydroshikimate + H2O [RHEA:21096]
  shikimate + NADP(+) = 3-dehydroshikimate + NADPH + H(+) [RHEA:17737]
  shikimate + ATP = 3-phosphoshikimate + ADP + H(+) [RHEA:13121]
  3-phosphoshikimate + phosphoenolpyruvate = 5-O-(1-carboxyvinyl)-3-phosphoshikimate + phosphate [RHEA:21256]
  Cofactors: Zn(2+)
  Location: Cytoplasm
  Function: The AROM polypeptide catalyzes 5 consecutive enzymatic reactions in prechorismate polyaromatic amino acid biosynthesis.
  Evidence for the pathway: by sequence model
Step 7 of 7: Chorismate synthase aro-2, gene aro-2, UniProt Q12640, EC 1.5.1.38, 4.2.3.5
  5-O-(1-carboxyvinyl)-3-phosphoshikimate => chorismate + phosphate [RHEA:21020] PMID:11034781, PMID:11526120, PMID:14668332, PMID:17326665, PMID:18279385, PMID:4146266, PMID:4155270, PMID:7819217, PMID:7947820, PMID:8971708
  FMN + NADPH + 2 H(+) => FMNH2 + NADP(+) [RHEA:21624] PMID:11526120, PMID:14668332, PMID:18279385, PMID:4146266, PMID:4155270, PMID:7819217, PMID:7947820, PMID:8971708
  Function: Bifunctional chorismate synthase and flavin reductase that catalyzes the conversion of 5-enolpyruvylshikimate 3-phosphate (EPSP) to form chorismate, which is the last common intermediate in the synthesis of the three aromatic amino acids phenylalanine, tyrosine and tryptophan (PubMed:11034781, PubMed:11526120, PubMed:14668332, PubMed:17326665, PubMed:18279385, PubMed:4146266, PubMed:4155270, PubMed:7657620, PubMed:7819217, PubMed:7947820, PubMed:8971708). Acts also as a flavin reductase (FR) able to generate reduced flavin mononucleotide in the presence of NADPH (PubMed:11526120, PubMed:14668332, PubMed:18279385, PubMed:4146266, PubMed:4155270, PubMed:7947820, PubMed:8971708).
  Evidence for the pathway: experimental (PMID:8971708)
